# Flortaucipir F 18 (USAN)
KEGG drug D11210
Also called: Flortaucipir (18F) (INN); Tauvid (TN)

Properties:
Formula: C16H10FN3
Exact mass: 262.0884
Mol weight: 263.27

Efficacy:
Diagnostic aid (PET imaging)

Targets:
MAPT (TAU)

Pathways of the targets:
MAPK signaling pathway (hsa04010)
Alzheimer disease (hsa05010)

Classification:
Anatomical Therapeutic Chemical (ATC) classification > V VARIOUS > V09 DIAGNOSTIC RADIOPHARMACEUTICALS > V09A CENTRAL NERVOUS SYSTEM > V09AX Other central nervous system diagnostic radiopharmaceuticals > V09AX07 Flortaucipir (18F)
Therapeutic category of drugs in Japan > 4  Agents affecting cellular function > 43  Radioactive drugs > 430  Radioactive drugs > 4300  Radioactive drugs
Target-based classification of drugs > Not elsewhere classified > Cellular process > Cytoskeleton > MAPT (TAU)
New drug approvals in the USA [br08319.html] > New molecular entities and new therapeutic biological products
New drug approvals in Europe [br08329.html] > European public assessment reports (EPAR) authorised medicine
New drug approvals in Japan [br08318.html] > Drugs with new active ingredients
New drug approvals in the USA, Europe and Japan [br08328.html] > Approval dates by FDA, EMA and PMDA

Comment:
Imaging to distinctive characteristic of Alzheimer's disease in the brain called tau pathology.
Therapeutic category: 4300
ATC code: V09AX07
Product: D11210<JP/US>

Cross-references:
CAS: 1522051-90-6
PubChem: 384585188
